mt-Nd4 (MGI:MGI:102498)
Organism: Mus musculus
Type: Gene Ontology causal activity model

Other statements:
- mt-Nd4 (located in mitochondrion) [high throughput direct assay: PMID 18614015]